# Tyrosine-protein phosphatase 

Organism: Saccharomyces cerevisiae S288C

## Subunits
Tyrosine-protein phosphatase 2 (PTP2, UniProt P29461), EC 3.1.3.48. Major phosphatase responsible with PTP3 for tyrosine dephosphorylation of MAP kinase HOG1 to inactivate its activity. May also be involved in the regulation of MAP kinase FUS3. May be implicated in the ubiquitin-mediated protein degradation.
Tyrosine-protein phosphatase 1 (PTP1, UniProt P25044), EC 3.1.3.48. Is not required for vegetative growth.

## Regulation
Tyrosine-protein phosphatase  inhibits (-) Mitogen-activated protein kinase HOG1